L-valine biosynthesis in Corynebacterium glutamicum (strain R)

Class: Amino-acid biosynthesis

Sub-pathway: L-valine from pyruvate
Step 2 of 4: Ketol-acid reductoisomerase (NADP(+)), gene ilvC (cgR_1349), UniProt A4QDN4, EC 1.1.1.86
  (2R)-2,3-dihydroxy-3-methylbutanoate + NADP(+) = (2S)-2-acetolactate + NADPH + H(+) [RHEA:22068]
  (2R,3R)-2,3-dihydroxy-3-methylpentanoate + NADP(+) = (S)-2-ethyl-2-hydroxy-3-oxobutanoate + NADPH + H(+) [RHEA:13493]
  Cofactors: Mg(2+)
  Evidence for the pathway: by sequence model
Step 3 of 4: Dihydroxy-acid dehydratase, gene ilvD (cgR_1344), UniProt A4QDM9, EC 4.2.1.9
  (2R)-2,3-dihydroxy-3-methylbutanoate => 3-methyl-2-oxobutanoate + H2O [RHEA:24809]
  (2R,3R)-2,3-dihydroxy-3-methylpentanoate => (S)-3-methyl-2-oxopentanoate + H2O [RHEA:27694]
  Cofactors: [2Fe-2S] cluster, Mg(2+)
  Evidence for the pathway: by sequence model
